S-succinylglutathione hydrolase
KEGG reaction R00499

Equation
S-Succinylglutathione + H2O <=> Glutathione + Succinate

Compounds
H2O (C00001, H2O)
Succinate (C00042, C4H6O4)
Glutathione (C00051, C10H17N3O6S)
S-Succinylglutathione (C03174, C14H21N3O9S)

Substrate-product pairs
Glutathione / S-Succinylglutathione (RC00004)
Succinate / S-Succinylglutathione (RC00014)

Enzymes
S-succinylglutathione hydrolase (EC 3.1.2.13)

Cross-references
RHEA: 16716
